# AAK1 (AP2 associated kinase 1)

Organism: Homo sapiens
Source: Phospho.ELM

Substrates and sites (3):
- AP1M1 (adaptor related protein complex 1 subunit mu 1): T144 YITQEGHKLETGAPRPPATVT; PMID 11877461
- AP2M1 (adaptor related protein complex 2 subunit mu 1): T156 EEQSQITSQVTGQIGWRREGI; PMID 11877461, 11877457
- NUMB (NUMB endocytic adaptor protein): T102 ADGLRVVDEKTKDLIVDQTIE; PMID 18657069
